HAUS2: pathway-derived functional interactions
Reactome functional interaction network. Organism: Homo sapiens.

- HAUS2 acts on [catalysis] RAB8A.
- HAUS2 is acted on by [activation] SEPTIN2.
- HAUS2 is acted on by [catalysis, same complex, shared input] PLK1.
- HAUS2 is functionally linked, without direction, to [same complex, shared input] AHI1, AJUBA, B9D1, B9D2, BORA, C2CD3, CC2D2A, CEP164, CEP83, CEP89, FBF1, HMMR, MARK4, MKS1, MZT1, MZT2A, MZT2B, NEDD1, NME7, NPHP1, NPHP4, NUMA1, RAB11A, RAB3IP, RPGRIP1L, SCLT1, TCTN1, TCTN2, TCTN3, TMEM216, TMEM67, TPX2, TTBK2, TUBG1, TUBG2, TUBGCP2, TUBGCP3, TUBGCP4, TUBGCP5, TUBGCP6.
- HAUS2 is functionally linked, without direction, to [same complex] ACTR1A, AKAP9, ALMS1, AURKA, CCP110, CDK1, CDK5RAP2, CEP131, CEP135, CEP152, CEP162, CEP192, CEP250, CEP290, CEP41, CEP43, CEP57, CEP63, CEP70, CEP72, CEP76, CEP78, CEP97, CETN2, CKAP5, CLASP1, CNTRL, CPAP, CSNK1D, CSNK1E, DCTN1, DCTN2, DCTN3, DYNC1H1, DYNC1I2, DYNLL1, HAUS1, HAUS3, HAUS4, HAUS5, HAUS6, HAUS7, HAUS8, HSP90AA1, IQCB1, KIF24, MAPRE1, NDE1, NEK2, NINL, ODF2, OFD1, PAFAH1B1, PCM1, PCNT, PLK4, PPP2R1A, PRKACA, PRKAR2B, SDCCAG8, SFI1, SSNA1, TUBA1A, TUBA4A, TUBB, TUBB4A, TUBB4B, YWHAE, YWHAG.